nup107 (ZFIN:ZDB-GENE-041210-245)
Organism: Danio rerio
Type: Gene Ontology causal activity model

Annotated activities:
- nup107 acts causally upstream of or within nuclear pore complex assembly [mutant phenotype: PMID 22965233]
- nup107 acts causally upstream of or within mRNA export from nucleus [mutant phenotype: PMID 22965233]